Regulon: SAH_riboswitch regulon
Species: Nitrosomonas europaea ATCC 19718
Database: RegPrecise 3
Biological process: Methionine metabolism
Effector: S-adenosylhomocysteine
Regulator family: RF01057
Regulog: SAH_riboswitch - Various betaproteobacteria
Regulator type: RNA regulatory element
Size: 2 genes in 1 operons
Method: comparative genomics reconstruction; positions are relative to the first gene's start codon

Regulated operons:
- ahcY-metF. Element: GGTACCGAGGAGCGC... at -93 (score 46.2). Genes: ahcY (NE0660): Adenosylhomocysteinase (EC 3.3.1.1); metF (NE0661): 5,10-methylenetetrahydrofolate reductase (EC 1.5.1.20).
